Proposed diagram for Alpha-mangostin-induced apoptosis in COLO 205 cells
Effects of α-mangostin on apoptosis induction of human colon cancer. Ramida Watanapokasin, et al. World J Gastroenterol. 2011 Apr 28;17(16):2086-2095. PMC3084393, F10

A proposed diagram for α-mangostin-induced apoptosis in COLO 205 cells. Upon α-mangostin treatment, extrinsic pathway was activated, procaspase-8 was cleaved to caspase-8 which then further activated the cleavage of Bid to t-Bid. The t-Bid then translocates to mitochondria resulting in the activation of mitochondrial apoptotic pathway.

Possible Homo sapiens genes, matched automatically to the figure's text: FAS, BMF, BID
